UGDH (Homo sapiens): relations recorded in PhosphoSitePlus

UGDH has its phosphorylation controlled by CDK1 [PMID 18234856].